RHEA:70263: 1D-myo-inositol 1,3,4-trisphosphate + 1D-myo-inositol 1,3,4,5,6-pentakisphosphate = 1D-myo-inositol 3,4,5,6-tetrakisphosphate + 1D-myo-inositol 1,3,4,6-tetrakisphosphate

Left side:
- 1D-myo-inositol 1,3,4-trisphosphate [1D-myo-inositol 1,3,4-trisphosphate(6−)]: CHEBI:58414; formula C6H9O15P3, charge -6; SMILES O=P([O-])([O-])O[C@H]1[C@H](O)[C@@H](O)[C@H](OP(=O)([O-])[O-])[C@@H](OP(=O)([O-])[O-])[C@H]1O
- 1D-myo-inositol 1,3,4,5,6-pentakisphosphate [myo-inositol 1,3,4,5,6-pentakisphosphate(10−)]: CHEBI:57733; formula C6H7O21P5, charge -10; SMILES O=P([O-])([O-])O[C@@H]1[C@@H](OP(=O)([O-])[O-])[C@H](OP(=O)([O-])[O-])[C@H](O)[C@H](OP(=O)([O-])[O-])[C@H]1OP(=O)([O-])[O-]
Right side:
- 1D-myo-inositol 3,4,5,6-tetrakisphosphate [1D-myo-inositol 3,4,5,6-tetrakisphosphate(8−)]: CHEBI:57539; formula C6H8O18P4, charge -8; SMILES O=P([O-])([O-])O[C@H]1[C@H](OP(=O)([O-])[O-])[C@@H](OP(=O)([O-])[O-])[C@@H](O)[C@@H](O)[C@@H]1OP(=O)([O-])[O-]
- 1D-myo-inositol 1,3,4,6-tetrakisphosphate [myo-inositol 1,3,4,6-tetrakisphosphate(8−)]: CHEBI:57660; formula C6H8O18P4, charge -8; SMILES O=P([O-])([O-])O[C@@H]1[C@@H](O)[C@H](OP(=O)([O-])[O-])[C@@H](OP(=O)([O-])[O-])[C@@H](O)[C@H]1OP(=O)([O-])[O-]
Reaction SMILES (left to right): O=P([O-])([O-])O[C@H]1[C@H](O)[C@@H](O)[C@H](OP(=O)([O-])[O-])[C@@H](OP(=O)([O-])[O-])[C@H]1O.O=P([O-])([O-])O[C@@H]1[C@@H](OP(=O)([O-])[O-])[C@H](OP(=O)([O-])[O-])[C@H](O)[C@H](OP(=O)([O-])[O-])[C@H]1OP(=O)([O-])[O-]>>O=P([O-])([O-])O[C@H]1[C@H](OP(=O)([O-])[O-])[C@@H](OP(=O)([O-])[O-])[C@@H](O)[C@@H](O)[C@@H]1OP(=O)([O-])[O-].O=P([O-])([O-])O[C@@H]1[C@@H](O)[C@H](OP(=O)([O-])[O-])[C@@H](OP(=O)([O-])[O-])[C@@H](O)[C@H]1OP(=O)([O-])[O-]
Status: approved, chemically balanced.
Cross-references: MetaCyc RXN-10955

Enzymes curated in Swiss-Prot (6 proteins, 6 organisms):
- Homo sapiens (Human): ITPK1, Inositol-tetrakisphosphate 1-kinase (Q13572; physiological direction left-to-right and right-to-left; experimental; PMID:17616525)
- Bos taurus (Bovine): ITPK1, Inositol-tetrakisphosphate 1-kinase (P0C0T1; physiological direction left-to-right and right-to-left; by similarity)
- Danio rerio (Zebrafish) (Brachydanio rerio): itpk1, Inositol-tetrakisphosphate 1-kinase (Q7ZU91; physiological direction left-to-right and right-to-left; by similarity)
- Gallus gallus (Chicken): ITPK1, Inositol-tetrakisphosphate 1-kinase (Q5F480; physiological direction left-to-right and right-to-left; by similarity)
- Mus musculus (Mouse): Itpk1, Inositol-tetrakisphosphate 1-kinase (Q8BYN3; physiological direction left-to-right and right-to-left; by similarity)
- Xenopus laevis (African clawed frog): itpk1, Inositol-tetrakisphosphate 1-kinase (Q7SY78; physiological direction left-to-right and right-to-left; by similarity)

Literature: PMID:17616525
